Iron-sulfur cluster assembly

Functional roles, each with the reactions it catalyses.

Cysteine desulfurase (EC 2.8.1.7)
  rxn09310: ATP + L-Tyrosine + L-Cysteine + 1-deoxy-D-xylulose5-phosphate => H2O + CO2 + PPi + AMP + L-Alanine + H+ + 4-Methyl-5--2-phosphoethyl-thiazole + 4-Hydroxy-benzylalcohol

Class: Experimental Subsystems